Automatic matches of the figure's words to Homo sapiens gene names (unchecked): PTEN, TSC2, TSC1
Automatic matches of the figure's words to Mus musculus gene names (unchecked): Pten, Mtor, Rictor, Tsc2, Tsc1

Caption: The PI3K-mTOR pathway and possible mechanism of HSC depletion and leukemia initiation. mTOR kinase nucleates two complexes: mTORC1 and mTORC2. mTORC2 is upstream of mTORC1 and activates AKT, which in turn induces downstream mTORC1 signaling. Deletion of PTEN leads to hyperactivation of AKT and inactivation of the TSC1/2 complex to activate mTORC1. Chronic mTORC1 signaling leads to the induction of tumor suppressor genes, such as p16INK4a, p19ARF, and p53, in stem cells. Treatment with rapamycin rescues this response in stem cells, restoring normal function. Although PTEN is required for the maintenance of HSCs, its loss gives rise to leukemia-initiating cells (or cells capable of transferring acute leukemia to recipient mice). Secondary mutations that inactivate the tumor repressive response in PTEN-deleted HSCs are likely required for leukemogenesis. Deletion of Rictor or Raptor, essential components of mTORC1 and mTORC2, respectively, or administration of rapamycin delay the decline in HSCs and the generation of leukemia with PTEN deficiency.
Paper: Dietary and Metabolic Control of Stem Cell Function in Physiology and Cancer. Maria M. Mihaylova, et al. Cell Stem Cell. ;14(3):292-305. PMC3992244, F3
Pathway figure: Dietary and Metabolic Control of Stem Cell Function in Physiology and Cancer
